enabled by ptprja Drer
Organism: Danio rerio
Type: Gene Ontology causal activity model
Gene products: ptprja

Activities:
1. activity of ptprja [mutant phenotype: PMID 30591527]
   is causally upstream of or within thrombocyte differentiation [mutant phenotype: PMID 30591527]
Other statements:
- molecular_function
- ptprja
- thrombocyte differentiation